# birelentinib
Type: synthetic organic

Targets:
Bruton tyrosine kinase [BTK] (inhibitor, inhibition; pIC50 9.1; human)